Complex: Nucleosomal protein complex
Organism: Saccharomyces cerevisiae S288C
Source: CYC2008 curated catalogue

Subunits:
1. HHF1
2. HHF2
3. HHT1
4. HHT2
5. HTA1
6. HTA2
7. HTB1
8. HTB2

Method: Reconstituted Complex
References: PMID 9256430